ZNF787: pathway-derived functional interactions
Reactome functional interaction network. Organism: Homo sapiens.

ZNF787 is acted on by [expression control] ELF1, SP2.